An enzyme

[Reaction]
  NADH + H+ + ubiquinone + n Na+[side 1] = NAD+ + ubiquinol + n Na+[side 2]

[Substrates]
  NADH; H+; ubiquinone; Na+[side 1]

[Products]
  NAD+; ubiquinol; Na+[side 2]

This enzyme is NADH:ubiquinone reductase (Na+-transporting).
EC 7.2.1.1
Class: Translocases > Catalysing the translocation of inorganic cations > Linked to oxidoreductase reactions
Systematic name: NADH:ubiquinone oxidoreductase (Na+-translocating)
Also called: Na+-translocating NADH-quinone reductase; Na+-NQR

[Comment]
  An iron-sulfur flavoprotein, containing two covalently bound molecules of FMN, one noncovalently bound FAD, one riboflavin, and one [2Fe-2S] cluster.

[Orthologs]
  Na+-transporting NADH:ubiquinone oxidoreductase subunit C (nqrC, K00348)
  Na+-transporting NADH:ubiquinone oxidoreductase subunit D (nqrD, K00349)
  Na+-transporting NADH:ubiquinone oxidoreductase subunit F (nqrF, K00351)
  Na+-transporting NADH:ubiquinone oxidoreductase subunit B (nqrB, K00347)
  Na+-transporting NADH:ubiquinone oxidoreductase subunit E (nqrE, K00350)
  Na+-transporting NADH:ubiquinone oxidoreductase subunit A (nqrA, K00346)

[History]
  EC 7.2.1.1 created 2011 as EC 1.6.5.8, transferred 2018 to EC 7.2.1.1

[References]
  Beattie P et al. Cloning and sequencing of four structural genes for the Na(+)-translocating NADH-ubiquinone oxidoreductase of Vibrio alginolyticus. FEBS Lett 356:333-8 (1994) PMID:7805867
  Nakayama Y et al. Identification of six subunits constituting Na+-translocating NADH-quinone reductase from the marine Vibrio alginolyticus. FEBS Lett 422:240-2 (1998) PMID:9490015
  Bogachev AV et al. Sodium-dependent steps in the redox reactions of the Na+-motive NADH:quinone oxidoreductase from Vibrio harveyi. Biochemistry 40:7318-23 (2001) PMID:11401580
  Barquera B et al. Purification and characterization of the recombinant Na(+)-translocating NADH:quinone oxidoreductase from Vibrio cholerae. Biochemistry 41:3781-9 (2002) PMID:11888296
  Barquera B et al. Mutagenesis study of the 2Fe-2S center and the FAD binding site of the Na(+)-translocating NADH:ubiquinone oxidoreductase from Vibrio cholerae. Biochemistry 43:12322-30 (2004) PMID:15379571
